pinocembrin C-glucosylation

5 reactions in ModelSEED biochemistry, ordered through shared intermediates.

1. unnamed reaction (rxn47129): O2 + Pinocembrin + Reduced flavin <=> H2O + H+ + Flavin + 2,5,7-trihydroxyflavanone
2. unnamed reaction (rxn45555): 2,5,7-trihydroxyflavanone <=> 1-phenyl-3-(2,4,6-trihydroxyphenyl)propane-1,3-dione
3. unnamed reaction (rxn46452): UDP-glucose + 1-phenyl-3-(2,4,6-trihydroxyphenyl)propane-1,3-dione => UDP + H+ + 1-phenyl-3-(3-C-glucosyl-2,4,6-trihydroxyphenyl)propane-1,3-dione. dG'0 -14.1 +/- 0.7 kcal/mol (eQuilibrator)
4. unnamed reaction (rxn40925): 1-phenyl-3-(3-C-glucosyl-2,4,6-trihydroxyphenyl)propane-1,3-dione <=> H2O + 2 H+ + 6-C-glucosyl chrysin
5. unnamed reaction (rxn42686): 1-phenyl-3-(3-C-glucosyl-2,4,6-trihydroxyphenyl)propane-1,3-dione <=> H2O + H+ + 8-C-glucosyl chrysin

Classes: Flavone Biosynthesis; Flavonoid Biosynthesis; Phenylpropanoid Derivative Biosynthesis; Secondary Metabolite Biosynthesis